Reaction: Betanin + 2 H(+) + H2O = cyclodopa 5-beta-D-glucoside + betalamic acid
Mass and charge balanced.

The same reaction in each source database:
- ModelSEED: H+ + Betalamic acid + cyclo-Dopa 5-O-glucoside = H2O + Betanin

Names: R08820

Source identifiers: ModelSEED rxn15804
MetaNetX MNXR196215
